Collagen type IV trimer variant 2
Organism: Homo sapiens
Complex Portal accession: CPX-1724
Also called: Type IV collagen variant 2
Assembly: Heterotrimer

Basement membranes are formed by a fine network of collagen IV fibres that are laced together and entrap large associated molecules.

Properties: This assembly process requires lateral interactions between triple helices at two levels. In the short N-terminal triple-helical 7S domain, four triple helical domains from four different molecules assemble head to tail to form the structure known as a spider whose legs are made of a long triple helical region made of several triple helical domains interrupted by short nontriple helical sequences. In the tissue the molecules interact laterally by this region in a staggered fashion. Finally, interactions of nontriple helical COOH-terminal NC1 domains (IPR001442) to form dimers are responsible for tail-to-tail binding of type IV molecules.

Gene Ontology: collagen type IV trimer (GO:0005587); collagen fibril organization (GO:0030199); extracellular matrix structural constituent (GO:0005201)

Components:
COL4A5 (Collagen alpha-5(IV) chain, UniProt P29400), 2 copies
COL4A6 (Collagen alpha-6(IV) chain, UniProt Q14031), 1 copy

Evidence: biological system reconstruction evidence based on inference from background scientific knowledge used in manual assertion (ECO:0005547)
References: PMID 1916105, PMID 17876790